Curated chemical-gene interactions, Comparative Toxicogenomics Database
Organism: Homo sapiens

Interactions in context:
- the compound analog promotes the reaction [SLC10A1 protein results in increased transport of Taurocholic Acid] (PMID 22641618)

Compound: Acetanilides (MeSH D000083)
